Nitrogen metabolism in Geobacillus icigianus
Subsystem of Kulyashov2020 - Genome-Scale Metabolic Model for Geobacillus icigianus (BioModels BIOMD0000001091), a genome-scale metabolic model of Geobacillus icigianus. It holds 6 reactions and 10 genes.
The model assigns no subsystems; reactions are grouped by the KEGG pathway of their KEGG reaction, so a group may be only a fragment of its pathway.

- L-Glutamate + H2O + NAD <-> 2-Oxoglutarate + H+ + NADH + NH3 in the cytosol. L-glutamate:NAD+ oxidoreductase (deaminating) (EC 1.4.1.3, 1.4.1.2, 1.4.1.4), encoded by EP10_12170 and EP10_02065.
- L-Glutamate + H2O + NADP <-> 2-Oxoglutarate + H+ + NADPH + NH3 in the cytosol. L-Glutamate:NADP+ oxidoreductase (deaminating) (EC 1.4.1.3, 1.4.1.4), encoded by EP10_02065.
- 2 L-Glutamate + NADP <-> 2-Oxoglutarate + L-Glutamine + H+ + NADPH in the cytosol. L-Glutamate:NADP+ oxidoreductase (transaminating) (EC 1.4.1.13), encoded by EP10_15910 and EP10_15915.
- ATP + L-Glutamate + NH3 -> ADP + L-Glutamine + H+ + Phosphate in the cytosol. L-Glutamate:ammonia ligase (ADP-forming) (EC 6.3.1.2), encoded by (KFX31223.1 and KFX31412.1) or (EP10_15795 and EP10_17525).
- 2 ATP + CO2 + H2O + NH3 <-> 2 ADP + Carbamoylphosphate + 3 H+ + Phosphate in the cytosol. Carbon-dioxide:ammonia ligase (ADP-forming,carbamate-phosphorylating) (EC 6.3.4.16), encoded by EP10_13800.
- R-CN + 2 H2O <-> Carboxylic acid + NH3 in the cytosol. Nitrile aminohydrolase (EC 3.5.5.2, 3.5.5.5, 3.5.5.7, 3.5.5.1), encoded by KFX35347.1.

Genes: EP10_12170, EP10_02065, KFX31223.1, KFX31412.1, EP10_15795, EP10_17525, EP10_13800, KFX35347.1, EP10_15910, EP10_15915